Organism: Xanthobacter autotrophicus Py2
Source: RegPrecise 3
Regulator type: RNA regulatory element
Size: 4 genes in 1 operons
Method: comparative genomics reconstruction; positions are relative to the first gene's start codon

Regulated operons:
Operon amt1-amt2-ucaA-ucaB
  Element: CAGGCCGGGACGACC... at -79 (score 36.7)
  amt1 (Xaut_1224): Urea carboxylase-related aminomethyltransferase (EC 2.1.2.10)
  amt2 (Xaut_1223): Urea carboxylase-related aminomethyltransferase (EC 2.1.2.10)
  ucaA (Xaut_1222): Urea carboxylase (EC 6.3.4.6)
  ucaB (Xaut_1221): Allophanate hydrolase (EC 3.5.1.54) # truncated

Regulon: mini-ykkC regulon
Biological process: Multidrug resistance
Regulator family: RF01068
Regulog: mini-ykkC - Rhizobiales
